Glycan: (GalA)1 (LRha)1 (Xyl)1
KEGG glycan G08122

## Properties
* Mass: 472.4
* Composition: (GalA)1 (LRha)1 (Xyl)1

## Cross-references
* CCSD
* GlyTouCan: G45160KX
* JCGGDB: JCGG-STR013737
